Thioridazine
organism not stated, Comparative Toxicogenomics Database, MeSH D013881

Thioridazine binds to protein:
- DRD2 (PMID 8101879)

Effects on cell and tissue processes:
- Thioridazine results in decreased membrane lipid catabolic process (PMID 3337876)
